Candidate Homo sapiens genes, from OCR of the figure and alias matching: DRD2, PTEN, PDK1, MTOR, EIF4E, CND

Caption: Schematic of dopamine-sensitive signaling via adenylyl cyclase (AC), phospholipase C (PLC), and phosphatidylinositol-3-kinase (PI3K) systems. This simplified view of the signaling pathways shows key downstream mediators and the various opportunities for interaction or integration among the pathways. Note the inhibitory effect of cyclic AMP-dependent protein kinase (PKA) on the activity of PLC, an action that provides a mechanism for crosstalk between the AC system and the PI/PLC systems. Besides hampering inositol trisphosphate (IP3)- mediated intracellular calcium mobilization (which would inhibit DARPP32 Thr34 phosphorylation via calmodulin/protein phosphatase 2B), it may also be possible that inhibition of PIP2 (phosphatidylinositol-4,5-bisphosphate) utilization via PLC could shunt the phospholipid to the PI3K pathway. Red arrows depict inhibition, while yellow arrows depict stimulation. Abbreviations: DA, dopamine; DRD1, Dopamine receptor D1 subtype; DRD2, Dopamine receptor D2 subtype; DRD5, Dopamine receptor D5 subtype; cAMP, cyclic AMP; PKA, protein kinase A; EPAC, Exchange protein activated by cyclic AMP; PPtase1, protein phosphatase 1, MEKs/ERKs, mitogen-activated kinases; ATF1/CREM/CREB/CDP, illustrative transcription-regulatory factors; CamK-II, calcium-calmodulin-dependent protein kinase type II; DG, diacylglycerol; IP3R, inositol trisphosphate receptor; Ca2+, calcium ions within and exiting the endoplasmic storage; PIP3, phosphatidylinositol-3,4,5-trisphosphate; PTEN, phosphatase and tensin homolog; PDK-1, phosphoinositide-dependent kinase-1; Akt, protein kinase B; GSK3, glycogen synthase kinase-3; CcnD, cyclin D; mTOR, mammalian target of rapamycin; 4EBP1/eIF4E/p70S6K, downstream mediators to protein synthesis.
Paper: Pharmacology of Signaling Induced by Dopamine D1-Like Receptor Activation. Ashiwel S. Undieh. Pharmacol Ther. ;128(1):37-60. PMC2939266, Figure 3
Pathway figure: Dopamine-sensitive signaling via adenylyl cyclase (AC), phospholipase C (PLC), and phosphatidylinositol-3-kinase (PI3K) systems
